# TLR3-NFKB signaling pathway
KEGG network element N00563, Homo sapiens
Type: Reference

## Definition
TLR3 -> TICAM1 -> TRAF6 -> TAK1 -> IKK -> NFKBIA -> NFKB

## Steps
1) TLR3 activates TICAM1.
2) TICAM1 activates TRAF6.
3) TRAF6 activates TAK1 (MAP3K7).
4) TAK1 activates IKK (CHUK+IKBKB+IKBKG).
5) IKK acts upstream of NFKBIA.
6) NFKBIA acts upstream of NFKB (NFKB1+RELA).

## Genes
TLR3; toll like receptor 3 (GeneID 7098)
TICAM1; toll like receptor adaptor molecule 1 (GeneID 148022)
TRAF6; TNF receptor associated factor 6 (GeneID 7189)
MAP3K7; mitogen-activated protein kinase kinase kinase 7 (GeneID 6885)
CHUK; conserved helix-loop-helix ubiquitous kinase (GeneID 1147)
IKBKB; inhibitor of nuclear factor kappa B kinase subunit beta (GeneID 3551)
IKBKG; inhibitor of nuclear factor kappa B kinase subunit gamma (GeneID 8517)
NFKBIA; NFKB inhibitor alpha (GeneID 4792)
NFKB1; nuclear factor kappa B subunit 1 (GeneID 4790)
RELA; RELA proto-oncogene, NF-kB subunit (GeneID 5970)

## Network maps
Herpes simplex virus 1 (HSV-1) (nt06168)

## Pathways
Toll-like receptor signaling pathway (hsa04620)

## References
Kawai T and Akira S. TLR signaling. Semin Immunol 19:24-32 (2007) doi:10.1016/j.smim.2006.12.004
Uematsu S and Akira S. Toll-like receptors and innate immunity. J Mol Med 84:712-25 (2006) doi:10.1007/s00109-006-0084-y
